Relations of Homo sapiens LDHAL6B in HumanCyc, through Pathway Commons
The pairs below are inferred automatically from reactions and complexes. Any citations are for those, not for the pair itself.

LDHAL6B catalyses a step that follows the step catalysed by AGXT [PMID 6783036]; AGXT2 [PMID 2158891, 15870898, 19679512, 20018850]; CTH [PMID 10108, 21765, 6461656, 10727430, 15189131, 19261609 and 1 more]; GPT [PMID 1931970, 2440048, 11377399, 11863375, 15240094]; GPT2 [PMID 2440048, 11377399, 11863375, 15240094, 15870898, 19360321 and 1 more]; HOGA1 [PMID 14193832, 15870898, 19679512, 21998747]; KYAT1 [PMID 7883047]; KYAT3; LDHD [PMID 2440048, 11377399, 11955284, 12127981, 15240094]; ME1 [PMID 1993674, 2440048, 11377399, 15240094]; ME2 [PMID 1993674, 7757881, 12121650, 12962632, 14596586, 15870898 and 4 more]; ME3 [PMID 7818469, 14596586, 15870898, 19679512, 23284632, 25594249 and 2 more]; MPST [PMID 2440048, 3526995, 4828222, 10506943, 11377399, 12871026 and 26 more]; NPL; PKLR [PMID 2440048, 3126495, 8967971, 10585400, 11377399, 15240094]; PKM [PMID 1854723, 2440048, 8967971, 10585400, 11377399, 15240094]; SDS [PMID 10108, 21765, 12361482, 18342636]; SLC16A1; SLC16A7 [PMID 10108, 21765, 2440048, 7835905, 8476015, 9425115 and 12 more]; SLC16A8 [PMID 2440048, 7835905, 8476015, 9425115, 9508842, 9649795 and 9 more].